Automatic matches of the figure's words to Homo sapiens gene names (unchecked): VHL, HIF1A, NDRG1, MAP6

Caption: Hypoxia induced regulation of N-Myc down-regulated gene 1 in human brain cancer hypoxia-inducible factor-1α induced regulation of hypoxia induced N-Myc down-regulated gene 1 expression in human tumour cells. A: Under normoxic oxygenation conditions in the tumor cell microenvironment, hypoxia-inducible factor (HIF)-1α is rapidly degraded via the von Hippel-Lindau tumour suppressor gene product (pVHL)-mediated ubiquitin proteasome pathway; B: When the tumor environment aeration conditions shifts from normoxic to hypoxic aeration conditions, HIF-1α subunit becomes stable, translocates into the cellular nucleus and interacts with co-activators of which its transcription machinery is consisted such as p300/CBP to modulate the transcriptional activity of numerous hypoxia inducible genes, like N-Myc down-regulated gene 1 (NDRG1) in the case and about 61 other hypoxia induced genes[,]. HRE: Hypoxia response element.
Paper: Inhibition of N-Myc down regulated gene 1 in in vitro cultured human glioblastoma cells. Harun M Said, et al. World J Clin Oncol. 2012 Jul 10;3(7):104-110. PMC3394081, F1
Pathway figure: Hypoxia induced regulation of N-Myc down-regulated gene 1 in human brain cancer hypoxia-inducible factor-1A induced regulation of hypoxia induced N-Myc down-regulated gene 1 expression in human tumour cells
